Vedolizumab therapy for inflammatory bowel disease
Organism: Homo sapiens. WikiPathways WP5512.
Classified as: inflammatory bowel disease; ulcerative colitis; endothelial cell of vascular tree; Crohn's disease; lymphocyte

"Vedolizumab is a humanized monoclonal antibody with a predominantly gastrointestinal effect. It specifically inhibits leucocyte integrin α4β7, thus preventing its interaction with mucosal vascular addressin cell adhesion molecule 1 (MAdCAM-1), which is involved in the migration of lymphocytes from the blood stream to the intestinal tissue. Vedolizumab is indicated in the treatment of moderate to severe active Crohn's disease and ulcerative colitis in adult patients with poor response, loss of response, or intolerance to conventional treatment or to tumour necrosis factor alpha (TNF-α) antagonists."  Inspired by Figure 1 in https://pubmed.ncbi.nlm.nih.gov/31470005/.  Vedolizumab is also known by its trade name, Entyvio.

Steps of the pathway (the order is not curated; it follows the arrows of the diagram):
1. Vedolizumab binds ITGA4:ITGB7 complex
2. Vedolizumab inhibits Adhesion and activation [nucleus]
3. Vedolizumab inhibits Migration to intestinal mucosa [nucleus]
4. MADCAM1 binds ITGA4:ITGB7 complex
5. SELE binds SELPLG [nucleus]
6. VCAM1 [nucleus] binds ITGA4:ITGB1 complex
7. ICAM1 binds ITGA2:ITGB2 complex

Also drawn, without a connecting line: SELPLG; SELPLG [nucleus]; SELE

Gene products (10): ITGA4, ITGB7, ITGB1, ITGA2, ITGB2, SELPLG, SELE, ICAM1, VCAM1, MADCAM1

Small molecules: Vedolizumab (DrugBank DB09033)

Diagram labels: Intestinal tissue; Blood stream; Capture; Rolling; Lymphocyte; Vascular endothelium; Vascular endothelial cell
References:
- Eugeni Domenecha et al. (2016) Efficacy and safety of vedolizumab in the treatment of ulcerative colitis Gastroenterologia y Hepatologia.